Chlorpyrifos (part 2 of 4)
Mus musculus, Comparative Toxicogenomics Database, MeSH D004390

- Mafa, Mafg, Magoh, Mal, Maml3, Man1a2, Manea, Map10, Map3k13, Map3k4, Map7, Marchf10, Marf1, Mars1, Mastl, Matr3, Mbl2, Mbtd1, Mccc1, Mccc2, Mcm10, Mcm3ap, Mcm4, Mcm6, Mcm7, Mcm8, Mcph1, Mdc1, Mdm2, Mdm4, Mdn1, Me2, Mecom, Med13l, Megf9, Mettl13, Mettl8, Mfsd6, Mgam, Mgst2, Mia3, Mical3, Micu2, Miga1, Mios, Mipol1, Mis18a, Mis18bp1, Mkrn2, Mks1, Mlf1, Mlh3, Mllt3, Mlst8, Mlxipl, Mmd2, Mmp8, Mmut, Mn1, Mnd1, Mns1, Mog, Mphosph9, Mpl, Mpst, Mpzl2, Mreg, Mrfap1, Mrnip, Mro, Mroh7, Mrpl1, Mrpl23, Mrpl27, Mrpl45, Mrpl48, Mrps22, Mrps25, Mrps30, Mrtfb, Mrto4, Msh6, Msi2, Msl2, Mtap, Mterf1b, Mthfd1, Mthfd1l, Mthfd2, Mtif2, Mtmr7, Mtr, Mtss2, Mtx3, Mxd1, Mybbp1a, Mybl1, Mybl2, Mybpc1, Myc, Myh7b, Myh8, Mylk3, Myo7b, Myo9b, Myocd, Myom3, Myrfl, Mysm1, Hemk2, Naa15, Naa25, Naa30, Naa35, Naa40, Naa50, Naaladl2, Nacad, Nadk2, Naif1, Naip6, Nampt, Nans, Nars1, Nasp, Nat10, Nav2, Nbas, Nbn, Nbr1, Ncapg, Ncapg2, Ncbp1, Nckap1, Nucleolin, Ncmap, Ncoa5, Ncor2, Ndc1, Nde1, Ndufa5, Ndufaf1, Ndufs1, Nebl, Nefm, Nek4, Nelfa, Nemp1, Neu3, Neurod4 (PMID 37019170)
- Nfatc2, Nfkbiz, Nfs1, Nfxl1, Nfyb, Nhlrc3, Nhp2, Nif3l1, Nin, Ninl, Nipa1, Nktr, Nmt2, Noa1, Nodal, Nol11, Nol7, Nol8, Nolc1, Nop56, Notch2, Npm1, Npnt, Npy5r, Nr1d2, Nr3c2, Nr6a1, Nrdc, Nrde2, Nscme3l, Nsd1, Nsd2, Nsmce2, Nsun6, Nt5dc1, Ntrk1, Nuak2, Nucks1, Nudc, Nudcd1, Nudcd3, Nudt12, Nudt4, Nuf2, Numa1, Nup107, Nup155, Nup160, Nup205, Nup210, Nup214, Nup62, Nup85, Nup93, Oard1, Obi1, Odad1, Odf2, Odf2l, Odr4, Oga, Ogfr, Oip5, Oma1, Onecut2, Oprk1, Orc1, Orc2, Orc3, Osbpl10, Osbpl3, Osm, Otoa, Otor, Oxr1, Oxsm, P2rx3, Pa2g4, Pabpc1, Pabpc4, Pacs1, Padi2, Paics, Palb2, Pals1, Pals2, Pan2, Pank1, Pank3, Panx1, Pappa2, Papss2, Paqr5, Parg, Park7, Parp11, Parp4, Parpbp, Pask, Paxip1, Pbk, Pbld1, Pbrm1, Pcca, Pccb, Pcdh9, Pcdha9, Pcdhb22, Pcdhga11, Pcdhga3, Pcdhga9, Pcdhgc5, Pcmtd1, Pcna, Pcnt, Pcnx3, Pcx, Pdap1, Pdcl, Pde3b, Pde4d, Pdlim5, Pdp2, Pdpr, Pdss1, Pdss2, Pdzd8, Pdzrn3, Peg3, Perm1, Pfas, Pfkfb4, Pgap1, Pggt1b, Pgm2l1, Pgm3, Phf10, Phf14, Phf20, Phkg1, Phlda2, Phldb2, Phyh, Phykpl, Pi4k2b, Pign, Pigz, Pih1d2, Pik3c2a, Pik3cg (PMID 37019170)
- Pik3r4, Pip5k1c, Pirt, Pitpnb, Piwil2, Pkhd1l1, Plcxd2, Pld1, Plek, Plek2, Plekhg1, Plekhh2, Plekhm3, Plk4, Pls1, Plscr2, Pnpla8, Poc1b, Pogz, Polb, Pold1, Pold3, Pole, Polr1a, Polr1b, Rpa2, Polr1f, Polr3a, Polr3k, Popdc1, Ppa1, Ppa2, Ppat, Pphln1, Ppid, Ppie, Ppig, Ppih, Ppil2, Ppm1b, Ppm1g, Ppm1h, Ppm1l, Ppp1cb, Ppp1r10, Ppp1r1c, Ppp1r21, Ppp3cb, Ppwd1, Prdm1, Prdm16, Prdm9, Prep, Prex2, Prim1, Primpol, Prkaa1, Prkdc, Prl3d1, Prl3d2, Prl4a1, Prmt9, Prpf18, Prpf40a, Prpf6, Prpf8, Prr14l, Prr9, Prrc2c, Prrg4, Prrx2, Prune2, Psat1, Psg22, Psg29, Psip1, Psma4, Psma7, Psmc1, Psmc2, Psmd1, Psmd12, Psmd13, Pspc1, Ptafr, Ptbp2, Ptcd1, Ptcd3, Ptgds, Ptges3, Ptgr2, Ptgs2, Ptma, Ptpn14, Ptpn2, Ptpn4, Ptprj, Ptprs, Pts, Pum3, Pus1, Pus7, Pwp2, Pwwp2a, Pwwp3a, Pxmp2, Pygo1, Pyroxd1, Qrsl1, Qtrt2, Rab11fip2, Rab23, Rab33b, Rab3gap1, Rad18, Rad50, Rad54b, Rad54l, Rad54l2, Rae1, Rag1, Rai1, Ralbp1, Ralgapa2, Ranbp1, Ranbp6, Rapgef2, Rapgef6, Rars1, Rasa1, Rasal2, Rassf10, Rb1cc1, Rbak, Rbbp6, Rbm11, Rbm15b, Rbm17, Rbm19, Rbm26, Rbm28, Rbm33, Rbm6, Rbsn, Rcan2, Rcc1l, Rcc2, Rcl1, Rcor2, Rec8, Recql5 (PMID 37019170)
- Rel, Rexo5, Rfc1, Rfc2, Rfc3, Rfc5, Rfwd3, Rfx7, Rgs7bp, Rhobtb2, Rif1, Rimbp3, Rimklb, Rint1, Riok1, Riox2, Rlbp1, Rmdn2, Rmdn3, Rmi2, Rmnd5a, Rnaseh1, Rnaseh2b, Rnf125, Rnf150, Rnf168, Rnf169, Rnf24, Rnf31, Rngtt, Rnmt, Rnpep, Ro60, Rock1, Rpap2, Rpap3, Rpf1, Rpf2, Rpgrip1l, Rpl13a, Rpl14, Rpl19, Rpl3, Rpl35a, Rpl5, Rpl7, Rpl7a, Rprd2, Rps12, Rps3a1, Rps6, Rps6ka2, Rps8, Rrm1, Rrm2b, Rrs1, Rtcb, Rtel1, Rtkn2, Rttn, Ryr3, S100a3, S100a9, Saa4, Sacm1l, Safb, Sall4, Samd4, Sap18, Sap30bp, Sart1, Sart3, Sass6, Satb1, Saxo4, Scap, Scd1, Scn10a, Scn11a, Scn4b, Scn7a, Scn9a, Scnn1b, Sdk2, Sdr42e1, Sec14l2, Sec14l3, Sec16b, Sec23ip, Sec61a1, Sel1l, Selenbp2, Sema4c, Septin1, Septin2, Serbp1, Serinc5, Sesn1, Sesn3, Setd2, Setd4, Setd7, Setdb1, Sf3b2, Sfrp1, Sft2d2, Sfxn5, Sgpp2, Sh2d4a, Sh3bgrl2, Shc1, Shisa2, Shisa4, Shisal1, Shmt1, Shroom3, Sin3a, Sipa1l1, Sipa1l2, Sirt1, Ska1, Ska3, Slc10a5, Slc12a2, Slc16a6, Slc16a7, Slc17a1, Slc17a2, Slc17a5, Slc25a13, Slc25a30, Slc27a2, Slc27a6, Slc30a9, Slc35a3, Slc35e1, Slc35e3, Slc38a1, Slc38a10, Slc38a3, Slc38a8, Slc39a10, Slc47a1, Slc5a4b, Slc6a12, Slc6a5, Slc7a11, Slco1a5, Slfn4, Slu7 (PMID 37019170)
- Slx4ip, Smarca5, Smarcal1, Smarcc1, Smarce1, Smc2, Smc3, Smc4, Smcr8, Smg8, Smim13, Smim43, Smim8, Smoc1, Smyd5, Snap29, Sned1, Snrnp200, Snrpa1, Snrpf, Snw1, Snx13, Snx29, Socs3, Sod2, Son, Sowahc, Sox11, Sox8, Sp1, Sp3, Spata1, Spc25, Spcs3, Spdl1, Specc1, Spib, Spice1, Spidr, Spire1, Spock1, Spp1, Sprr2h, Sprtn, Spryd7, Sptlc1, Sqle, Srcin1, Srebf2, Srek1, Srp19, Srp72, Srpk2, Srrm2, Srsf4, Sspn, Ssrp1, St13, St6gal2, Stag3, Stam2, Stat2, Stbd1, Steap2, Stk10, Stk38, Stk38l, Stn1, Stra6l, Stx1b, Sucla2, Sugct, Sugp1, Sun1, Supt16, Suv39h2, Sympk, Syne1, Synm, Synpo2, Syt9, Tacc3, Taco1, Tada2a, Taf15, Taf4b, Taf5, Taf6, Taf7, Taf8, Tagln3, Tal1, Tars1, Tars2, Tasor, Tax1bp1, Tbc1d16, Tbc1d23, Tbc1d31, Tbc1d32, Tbce, Tbcel, Tbck, Tbl3, Tcf20, Tcof1, Tcp1, Tdg, Tdp2, Tdrd6, Tdrd7, Tdrkh, Tedc1, Tedc2, Terf1, Terf2ip, Tex19.1, Tfap4, Tfb2m, Tgif2, Thap12, Thg1l, Thnsl1, Thnsl2, Thoc5, Thrap3, Thumpd1, Ticrr, Tigar, Tigd2, Timeless, Timm21, Tjp1, Tjp2, Tk1, Tkt, Tlk1, Tlk2, Tln2, Tmed5, Tmeff1, Tmem17, Tmem184c, Tmem196, Tmem267, Tmem269, Tmem87a, Tmf1, Tmie, Tmpo (PMID 37019170)
- Tmppe, Tmtc1, Tmtc2, Tmx3, Tnik, Tnni2, Tnnt1, Tnnt3, Tnpo1, Tnrc18, Tnrc6a, Tnrc6b, Toe1, Togaram1, Tomm34, Tomm70a, Tonsl, Top3a, Topbp1, Topors, Tox4, Tpbgl, Tpm1, Tpmt, Tpp2, Tpr, Tpx2, Traf3ip2, Traip, Trap1, Trappc10, Trappc8, Trdmt1, Trhde, Trib3, Trim2, Trim23, Trim25, Trim28, Trim34a, Trim37, Trim5, Trim59, Trim6, Triml2, Trio, Trip13, Trip4, Trmt10b, Trp53bp1, Trps1, Trpv6, Trrap, Tsc1, Tsc2, Tsn, Tsr1, Ttbk1, Ift56, Ttc27, Ttc38, Ttc7, Ttc9c, Ttf1, Ttll7, Tuba4a, Tubb2b, Tubb5, Tubb6, Tubd1, Tube1, Tubgcp3, Tubgcp4, Tubgcp6, Tut7, Txnrd1, Tyms, Tyw1, U2af2, U2surp, Ube3c, Ube4a, Ube4b, Ubn2, Ubr2, Ubtd2, Ubxn2a, Uck2, Ucp3, Ufl1, Ugp2, Ugt1a7c, Ugt8a, Uhmk1, Ulk2, Umps, Ung, Unk, Unkl, Upf1, Upp2, Uri1, Uso1, Usp15, Usp16, Usp25, Usp28, Usp32, Usp37, Usp42, Usp45, Usp47, Usp49, Usp53, Usp6nl, Usp7, Utp14b, Utp18, Utp20, Utrn, Uvssa, Vcan, Vcp, Vps13a, Vps33a, Vps35l, Vps39, Vps51, Vwa3a, Vxn, Wasf3, Washc2, Washc5, Wdfy4, Wdhd1, Wdr11, Wdr18, Wdr3, Wdr31, Wdr41, Wdr43, Wdr48, Wdr6, Wdr73, Wdr75, Wdr77, Wdr89, Wipf2, Wnk1, Wwp2 (PMID 37019170)
- Xkr7, Xpnpep3, Xpo1, Xpo4, Xpot, Xrcc2, Xrcc5, Xrcc6, Yae1d1, Ybey, Ylpm1, Yme1l1, Yod1, Ythdc2, Zbed3, Zbtb11, Zbtb26, Zbtb37, Zbtb38, Zbtb39, Zbtb44, Zbtb6, Zc3h12d, Zc3h13, Zc3h14, Zc3h18, Zc3h4, Zc3h6, Zc3h8, Zdhhc3, Zdhhc6, Zfat, Zfp109, Zfp110, Zfp111, Zfp112, Zfp113, Zfp119a, Zfp120, Zfp141, Zfp142, Zfp146, Zfp157, Zfp180, Zfp213, Zfp26, Zfp281, Zfp317, Zfp322a, Zfp326, Zfp329, Zfp334, Zfp345, Zfp382, Zfp438, Zfp451, Zfp458, Zfp459, Zfp462, Zfp473, Zfp507, Zfp512, Zfp516, Zfp518a, Zfp518b, Zfp532, Zfp57, Zfp605, Zfp618, Zfp619, Zfp644, Zfp646, Zfp652, Zfp664, Zfp667, Zfp712, Zfp729a, Zfp729b, Zfp738, Zfp740, Zfp760, Zfp770, Zfp772, Zfp804a, Zfp808, Zfp839, Zfp84, Zfp850, Zfp866, Zfp867, Zfp869, Zfp874a, Zfp9, Zfp90, Zfp93, Zfp930, Zfp934, Zfp943, Zfp945, Zfp951, Zfp955a, Zfp956, Zfp964, Zfp982, Zfp991, Zfp994, Zgrf1, Zkscan1, Zkscan17, Zmat2, Zmym4, Zmynd8, Znrf3, Zpld1, Zpr1, Zranb3, Zscan18, Zup1, Zw10, Zwilch, Zyg11b, Zzz3 (PMID 37019170)
- AB124611, Abhd4, Abi2, Ablim2, Abo, Abtb3, Ace3, Acss3, Adam28, Adam3, Adk, Agtpbp1, Alppl2, Ambra1, Ankrd60, Apbb1, Apon, Arfgap1, Arl2bp, Arrdc4, Asap2, Atf7ip2, Atosa, Atp2c1, Atp6v0a1, Avpr1b, B4galnt4, Bcl2l10, Bglap2, Bpifa2, Bpifa5, Brat1, Btbd6, Cacna1d, Cacna1g, Cacna2d1, Cadps2, Capg, Casp8, Ccdc177, Ccl28, Cd3d, Cdyl, Cenpk, Chchd6, Chfr, Chst5, Cinp, Cited1, Clip2, Cntfr, Cntn1, Comt, Coro6, Crym, Csnk1g2, Ctdsp2, Ctsa, Cwc22, Dag1, Dars1, Dbn1, Dbndd2, Dcaf17, Ddhd1, Def8, Defb28, Defb30, Dgkz, Dguok, Dip2b, Dlg3, Dpy30, Drd5, Dytn, E2f1, Ebf1, Edil3, Egfem1, Elavl4, Eno1, Eno3, Epn2, Ewsr1, Eya1, Eya2, Fam170a, Fam219b, Fancg, Fbln2, Fkbp8, Fnbp1, Fndc8, Foxd2, Foxl3, Foxp1, Frmpd4, Gatad2a, Get4, Ghrl, Glcci1, Gng8, Gopc, Gpn2, Gramd4, Grsf1, Grxcr2, Gsdma, Gtf2e2, Gtpbp8, Gucy2e, Gzmc, Hhipl1, H1f9, Hipk4, Hoxa10, Hoxc11, Hoxd11, Hoxd8, Htr5b, Il11ra1, Il25, Il33, Ilk, Inppl1, Itpripl1, Itsn2, Josd2, Kat14, Kcna10, Kcnj16, Khdc1a, Krt2, Krt71, Krt90, Krtap5-2, Lalba, Lamp5, Lbx2, Ldb1, Lmx1b, Lpgat1, Lpin2, Lrrc8d, Lsm10, Lyg1, Lyzl4, Cfap91, Madd, Map7d1 (PMID 32715474)
- Mbd3l1, Mbtps1, Mcf2, Mea1, Meox1, Mesp1, Mest, Mib2, Mov10, Mprip, Mrps10, Irag1, Mtcl1, Mxi1, Myb, Mymx, Myo1b, Nat8f7, Ndor1, Negr1, Nelfe, Nell1, Nhs, Nkd1, Nprl3, Nr2f2, Nrep, Nrxn2, Ntmt2, Nxt1, Obox3, Obox7, Omt2b, Oog3, Or10ag59, Or10g6, Or10p1, Or10q3, Or10u4, Or14a256, Or14a257, Or14c44, Or1j18, Or1o1, Or1r1, Or2a25, Or2ag2b, Or2t1, Or2v1, Or2w6, Or2y10, Or2y1d, Or4d10c, Or4k51, Or4l15, Or51a42, Or51s1, Or52s1, Or56a5, Or56b1b, Or5ac16, Or5af1, Or5an10, Or5b122, Or5d41, Or5k1, Or5p50, Or5p54, Or5t15, Or5w10, Or6b9, Or6c1, Or6c211, Or6c69, Or6c8b, Or6d15, Or7d10, Or8b36, Or8b9, Or9i1, Osbpl5, Otol1, Paqr7, Pcdh8, Pde1c, Pde6b, Pdyn, Pdzd7, Per3, Pgf, Phactr1, Phc1, Phc2, Phf19, Pkn1, Pou4f3, Pramel29, Prdx6b, Prkaca, Prlh, Prom1, Prop1, Proser2, Prss21, Prss28, Prss38, Prss44, Prss46, Psg25, Psme2, Ptp4a2, Ptpn5, Pttg1ip2, Pym1, Rasl12, Rbm18, Rbm41, Rerg, Rfx4, Rgs12, Rhbdd3, Rhbdf2, Rhpn1, Rnf151, Rpl31, Rpl3l, Rprm, Rwdd3, Ryk, Samhd1, Sapcd2, Scgb1a1, Senp3, Sertad4, Sfmbt2, Sh3glb2, Shank2, Shoc2, Six2, Slc17a6, Slc17a7, Slc35c1, Slc37a2, Slc9c1, Smad5, Smagp, Smap1, Smc5, Smim19, Smpd4 (PMID 32715474)
- Smtn, Sncaip, Snx10, Sort1, Speer4e1, Speg, Spock2, Ssb, Taf6l, Taf9, Tbc1d14, Tbx10, Tcf4, Tdpoz4, Tead2, Tektl1, Tex24, Tex50, Tfap2a, Tgif1, Tmbim6, Tmem164, Tmem175, Tmem233, Tmem258, Tmem74b, Tmem89, Tmsb10, Tnfrsf13c, Tnfrsf18, Tpm3, Traf1, Trim3, Trim61, Triobp, Ttc23, Tyr, Tyro3, Uba3, Ube2m, Ubqln3, Ubtf, Uncx, Vldlr, Vmn1r220, Vmn1r237, Vmn1r46, Vmn2r115, Vmn2r22, Vmn2r4, Vmn2r55, Vmn2r63, Vmn2r96, Vps13d, Vps54, Vwa5a, Whrn, Wsb1, Wwp1, Yars2, Zbtb25, Zfp217, Zfp27, Zfp275, Zfp62, Zfp710, Zfyve19, Zfyve27, Zmiz2 (PMID 32715474)
- Agrn, Aktip, Ap2b1, Apaf1, Arih1, Aspm, Camk2a, Cbx8, Ccnb2, Ccnd1, Ccnd2, Cdc23, Cdc6, Cdca2, Cep55, Chek1, Cnot4, Creb1, Det1, Dlg4, Dvl1, Dzip3, Efnb1, Egr2, Fbxo30, Fgf9, Fzd3, Gadd45g, Grb10, Hecw1, Hells, Hspa8, Htra2, Igf1, Kdr, Kit, Llgl1, Map2, Med1, Mre11a, Ncoa4, Ndst1, Nrcam, Nup50, Pafah1b1, Pcdh18, Pds5b, Phip, Rbl1, Rbm5, Ret, Rgs2, Rnd1, Rnf128, Rtn4, Sema3b, Sema7a, Senp7, Shprh, Skp2, Slitrk1, Spag5, Sparc, Stag2, Taf1, Terf2, Tgfbr1, Top2b, Trip12, Txnl4a, Usp33, Usp9x, Zfp106, Zic1 (PMID 20350560)
- Aldh1a1, Atp2b2, Atxn2, Atxn3, Basp1, Casp3, Cdh8, Cxxc1, Drd2, Egln1, Fn1, Gabbr2, Gpr37, Gria3, Htr2a, Kcnj6, Lrrk2, Mapk9, Ncoa1, Nfasc, Nr4a2, Nrxn3, Nsf, Opa1, Pink1, Prkn, Pten, Rtn1, Septin5, Slc6a3, Slit1, Srsf7, Stub1, Sv2b, Syngr3, Syt1, Syt11, Tpbg, Usp34 (PMID 29156651)
- Armc6, Asb12, Bhlhe23, Cc2d2b, Dsg1c, Duox1, Fbxo9, Fgf22, Gp1bb, Krt14, Ltf, Neurod6, Pik3c2g, Pik3r3, Ddi2, Scube1, Sds, Sfpq, Sla, Snn, Tafa2, Tbata, Txnip (PMID 34289071)
- Cyp19a1, Dio1, Dio2, Dio3, Inha, Sox9, Sycp1, Thra, Thrb, Thrsp, Wnt4 (PMID 34571837)
- Ccna2, Ccnb1, Ccne1, Cyp17a1, Gdnf, Hsd17b3, Hsd3b1, Lhcgr, Stra8, Trp53 (PMID 30378422)
- Amh, Bmp15, Cpt1a, Fshb, Gas5, Gdf9, Sdha, Zp2 (PMID 36769379)
- Aox1, Cat, Gclc, Gclm, Gpx1, Ldha (PMID 32955216)
- Egr1, Fzd5, Gnao1, Tg, Zfp36l2 (PMID 27905518)
- Acox1, Cyp2b10, Cyp3a11, Fasn (PMID 29935250)
- Amot, Bcl2, Jun, Vegfa (PMID 27117976)
- Cpeb2, Ddit4, Dmbt1, Zfp703 (PMID 30621213)
- Ache, Nanog, Pou5f1 (PMID 23220036)
- Hmox1, Nfe2l2, Xiap (PMID 36152060)
- Pon1, Pon2, Pon3 (PMID 29404631)
- Hsd17b1, Star (PMID 32798940)
- Itga5, Itgb3 (PMID 32440878)
- Chrna7 (PMID 27163631)
- Dcx (PMID 23428981)
- Il10 (PMID 33839396)
- Nes (PMID 25137620)
- Or10j3 (PMID 27737797)
- Oxt (PMID 25889763)
- Slc5a7 (PMID 26210949)
- Trpc1 (PMID 35114315)

Chlorpyrifos affects the expression of mRNA:
- Abcg4, Arid1b, Cd40, Chpt1, Cnih2, Cpsf4, Cstpp1, Cyp2r1, Dio3, Dnajb14, Efnb3, Efs, Erfe, Foxq1, Gfer, Glrx5, Itsn1, Klhl20, Klhl3, Marcksl1, Mettl24, Mfn1, Noc2l, Pin1, Pitpnc1, Pprc1, Prpf19, Prpsap1, Psd3, Rbbp5, Rpl9-ps6, Sec31a, Slc40a1, Smad7, Sqstm1, Tapt1, Tbc1d10b, Tdrp, Trarg1, Trim10, Trpc4ap, Txndc16, Vcl, Zfp3 (PMID 37019170)
- Ntng1, Parvg, Pde1a, Slc39a8 (PMID 32715474)
- Ccnd1, Star, Trp53 (PMID 30378422)
- Kcnip1, Mag, S100a7a (PMID 27737797)
- Casp9, Chgb (PMID 29156651)
- Ache (PMID 25972795)
- Gnrh1 (PMID 12088877)
- Nefm (PMID 25137620)
- Thrb (PMID 36769379)

Chlorpyrifos results in increased expression of protein:
- Bax, Bcl2, Cybb, Duox1, Tlr7, Trp53 (PMID 32120800)
- Acta2, Adam10, Aqp1, Hes1, Vim (PMID 32715474)
- Il1b, Il6, Tnf (PMID 36811218)
- Aif1, Itgam (PMID 33839396)
- Bcl2l1, CYP2B6 (PMID 22515965)
- Casp3, Nos2 (PMID 29407956)
- Got1, Gpt (PMID 36152060)
- Map2, Tubb3 (PMID 26018426)
- App (PMID 29665406)
- Bbc3 (PMID 34289071)
- Ddit3 (PMID 36252918)
- Dio3 (PMID 34571837)
- Oxt (PMID 19165396)
- Ptgs2 (PMID 29709151)
- Tgfb1 (PMID 35114315)

Chlorpyrifos results in decreased expression of protein:
- Amh, Cyp19a1, Esr1 (PMID 34571837)
- Cat, Sod1 (PMID 36152060)
- Itga5, Itgb3 (PMID 32440878)
- Apaf1 (PMID 34559034)
- Bax (PMID 22515965)
- Bche (PMID 21672545)
- Bcl2 (PMID 36811218)
- Il6 (PMID 32120800)
- Six2 (PMID 32715474)

Chlorpyrifos results in decreased activity of protein:
- Ces1b, Ces1c, Ces1d (PMID 33900070)
- Ache (PMID 16783542)
- Ar (PMID 21129432)
- Bche (PMID 21767560)
- Cat (PMID 32120800)
- Ces1g (PMID 36858108)
- Cyp1a1 (PMID 15620088)
- Faah (PMID 29935250)
- Gsr (PMID 32798940)
- Pnpla6 (PMID 27117976)

Chlorpyrifos results in increased activity of protein:
- Ctsa, Mgll, Prcp (PMID 33900070)
- Casp3, Casp7 (PMID 26210949)
- Chat (PMID 33007016)
- Gls (PMID 29665406)
- Gpt (PMID 32955216)

Chlorpyrifos affects the expression of protein:
- Bax, Bcl2 (PMID 30378422)
- Casp3, Casp9 (PMID 33349080)
- Htr1a (PMID 33007016)

Chlorpyrifos results in increased phosphorylation of protein:
- Gsk3b, Jak2 (PMID 29404631)
- Akt1 (PMID 36252918)
- Mapt (PMID 29665406)

Chlorpyrifos results in increased cleavage of protein:
- Casp3 (PMID 30378422)
- Casp7 (PMID 36252918)
- Casp9 (PMID 36811218)
- Parp1 (PMID 34289071)

Chlorpyrifos results in increased secretion of protein:
- Ifng, Tnf (PMID 31152760)
- Gnrh1 (PMID 12088877)
- Vegfa (PMID 37263558)

Chlorpyrifos affects the activity of protein:
- Ache (PMID 25972795)
- Chat (PMID 33007016)

Chlorpyrifos results in decreased phosphorylation of protein:
- Akt1 (PMID 36811218)
- Mtor (PMID 34289071)

Chlorpyrifos results in increased expression of protein modified form:
- Notch1, Notch2 (PMID 32715474)

Chlorpyrifos results in increased expression of mRNA alternative form:
- Ache (PMID 27163631)

Chlorpyrifos results in increased expression of protein alternative form:
- App (PMID 29665406)

Chlorpyrifos metabolite results in decreased activity of protein:
- Nceh1 (PMID 18164358)

Interactions in context:
- [Dietary Fats co-treated with 2-chloro-N-(4-chlorobiphenyl-2-yl)nicotinamide co-treated with Captan co-treated with Chlorpyrifos co-treated with thiacloprid co-treated with Thiophanate co-treated with Ziram] results in increased expression of ABCC2 mRNA (PMID 32745781)
- [Dietary Fats co-treated with 2-chloro-N-(4-chlorobiphenyl-2-yl)nicotinamide co-treated with Captan co-treated with Chlorpyrifos co-treated with thiacloprid co-treated with Thiophanate co-treated with Ziram] results in increased expression of ABCC3 mRNA (PMID 32745781)
- Acetylcysteine inhibits the reaction [Chlorpyrifos results in increased expression of ACHE mRNA alternative form] (PMID 27163631)
- CHAT protein affects the reaction [Chlorpyrifos results in increased expression of ACHE mRNA] (PMID 26210949)
- [Chlorpyrifos co-treated with Dextran Sulfate] results in decreased activity of ACHE protein (PMID 31226429, 31807802)
- Chlorpyrifos inhibits the reaction [Dietary Fats results in increased activity of ACHE protein] (PMID 29935250)
- CHRNA7 protein affects the reaction [Chlorpyrifos results in increased expression of ACHE mRNA alternative form] (PMID 27163631)
- Dietary Fats promotes the reaction [Chlorpyrifos results in decreased activity of ACHE protein] (PMID 35225412)
- [Ziram co-treated with Thiophanate co-treated with Captan co-treated with Chlorpyrifos co-treated with 2-chloro-N-(4-chlorobiphenyl-2-yl)nicotinamide co-treated with thiacloprid] results in increased expression of ACOX1 mRNA (PMID 32736067)
- Chlorpyrifos binds to and results in increased activity of AHR protein (PMID 18835618)
- 2-(4-morpholinyl)-8-phenyl-4H-1-benzopyran-4-one inhibits the reaction [Chlorpyrifos results in increased phosphorylation of AKT1 protein] (PMID 36252918)
- [APOE protein results in increased susceptibility to Chlorpyrifos] which results in decreased phosphorylation of AKT1 protein (PMID 29404631)
- ginsenoside Rg1 inhibits the reaction [Chlorpyrifos results in decreased phosphorylation of AKT1 protein] (PMID 36811218)
- [cypermethrin co-treated with Chlorpyrifos] results in increased expression of ALPL protein (PMID 15991261)
- Plant Extracts inhibits the reaction [[cypermethrin co-treated with Chlorpyrifos] results in increased expression of ALPL protein] (PMID 15991261)
- [Chlorpyrifos co-treated with cypermethrin] results in decreased expression of APAF1 protein (PMID 34559034)
- Chlorpyrifos promotes the reaction [cypermethrin results in decreased expression of APAF1 mRNA] (PMID 34559034)
- cypermethrin promotes the reaction [Chlorpyrifos results in decreased expression of APAF1 mRNA] (PMID 34559034)
- APOE protein results in increased susceptibility to Chlorpyrifos (PMID 29404631)
- [APOE protein results in increased susceptibility to Chlorpyrifos] which results in decreased expression of PON1 mRNA (PMID 29404631)
- [APOE protein results in increased susceptibility to Chlorpyrifos] which results in decreased expression of PON3 mRNA (PMID 29404631)
- [APOE protein results in increased susceptibility to Chlorpyrifos] which results in decreased phosphorylation of GSK3B protein (PMID 29404631)
- [APOE protein results in increased susceptibility to Chlorpyrifos] which results in increased expression of SOCS3 protein (PMID 29404631)
- BBC3 gene mutant form promotes the reaction [Chlorpyrifos results in increased expression of ATF4 protein] (PMID 34289071)
- [Paraquat co-treated with Chlorpyrifos] results in increased expression of ATG12 protein (PMID 26884967)
- [Atrazine co-treated with Chlorpyrifos co-treated with Endosulfan] results in increased expression of ATM mRNA (PMID 22515965)
- [Atrazine co-treated with Chlorpyrifos co-treated with Endosulfan] results in decreased expression of BAX protein (PMID 22515965)
- ginsenoside Rg1 inhibits the reaction [Chlorpyrifos results in increased expression of BAX protein] (PMID 36811218)
- Ginsenosides inhibits the reaction [Chlorpyrifos results in increased expression of BAX mRNA] (PMID 36152060)
- Plant Extracts inhibits the reaction [Chlorpyrifos results in increased expression of BAX protein] (PMID 32120800)
- Polyphenols inhibits the reaction [Chlorpyrifos results in increased expression of BAX protein] (PMID 32120800)
- BBC3 gene mutant form inhibits the reaction [Chlorpyrifos results in increased cleavage of CASP3 protein] (PMID 34289071)
- BBC3 gene mutant form inhibits the reaction [Chlorpyrifos results in increased expression of PMAIP1 mRNA] (PMID 34289071)
- BBC3 gene mutant form inhibits the reaction [Chlorpyrifos results in increased expression of TRP53 mRNA] (PMID 34289071)
- BBC3 gene mutant form inhibits the reaction [Chlorpyrifos results in increased phosphorylation of and results in increased expression of MAPT protein] (PMID 34289071)
- BBC3 gene mutant form promotes the reaction [Chlorpyrifos results in increased expression of DDIT3 mRNA] (PMID 34289071)
- BBC3 gene mutant form promotes the reaction [Chlorpyrifos results in increased expression of DDIT3 protein] (PMID 34289071)
- BBC3 gene mutant form results in decreased susceptibility to Chlorpyrifos (PMID 34289071)
- [Chlorpyrifos co-treated with Dextran Sulfate] results in decreased activity of BCHE protein (PMID 31226429, 31807802)
- Chlorpyrifos inhibits the reaction [Dietary Fats results in increased activity of BCHE protein] (PMID 29935250)
- [Chlorpyrifos co-treated with Ethylenethiourea] results in decreased expression of BCL2 mRNA (PMID 27905518)
- ginsenoside Rg1 inhibits the reaction [Chlorpyrifos results in decreased expression of BCL2 protein] (PMID 36811218)
- [Atrazine co-treated with Chlorpyrifos co-treated with Endosulfan] results in increased expression of BCL2L1 protein (PMID 22515965)
- Chlorpyrifos promotes the reaction [Streptozocin results in increased expression of BCL2L11 mRNA] (PMID 33524429)
- [Paraquat co-treated with Chlorpyrifos] results in increased expression of BECN1 protein (PMID 26884967)
- [Atrazine co-treated with Chlorpyrifos co-treated with Endosulfan] results in decreased expression of CASP1 mRNA (PMID 22515965)
- 2-(4-morpholinyl)-8-phenyl-4H-1-benzopyran-4-one inhibits the reaction [Chlorpyrifos results in increased activity of and results in increased cleavage of CASP3 protein] (PMID 36252918)
- Acetylcysteine inhibits the reaction [Chlorpyrifos results in increased activity of and results in increased cleavage of CASP3 protein] (PMID 36252918)
- benzoylcarbonyl-aspartyl-glutamyl-valyl-aspartyl-fluoromethyl ketone inhibits the reaction [Chlorpyrifos results in increased activity of and results in increased cleavage of CASP3 protein] (PMID 36252918)
- Chlorpyrifos results in increased activity of and results in increased cleavage of CASP3 protein (PMID 36252918)
- Chlorpyrifos results in increased expression of and results in increased cleavage of CASP3 protein (PMID 32798940)
- [cypermethrin co-treated with Chlorpyrifos co-treated with profenofos] results in increased cleavage of CASP3 protein (PMID 21987380)
- DDIT3 protein affects the reaction [Chlorpyrifos results in increased activity of and results in increased cleavage of CASP3 protein] (PMID 36252918)
- ginsenoside Rg1 inhibits the reaction [Chlorpyrifos results in increased cleavage of CASP3 protein] (PMID 36811218)
- 2-(4-morpholinyl)-8-phenyl-4H-1-benzopyran-4-one inhibits the reaction [Chlorpyrifos results in increased cleavage of CASP7 protein] (PMID 36252918)
- Acetylcysteine inhibits the reaction [Chlorpyrifos results in increased cleavage of CASP7 protein] (PMID 36252918)
- DDIT3 protein affects the reaction [Chlorpyrifos results in increased cleavage of CASP7 protein] (PMID 36252918)
- ginsenoside Rg1 inhibits the reaction [Chlorpyrifos results in increased cleavage of CASP9 protein] (PMID 36811218)
- [cypermethrin co-treated with Chlorpyrifos] results in decreased activity of CAT protein (PMID 15991261)
- Ginsenosides inhibits the reaction [Chlorpyrifos results in decreased expression of CAT protein] (PMID 36152060)
- Hydrogen inhibits the reaction [Chlorpyrifos results in decreased expression of CAT mRNA] (PMID 32955216)
- Plant Extracts inhibits the reaction [Chlorpyrifos results in decreased activity of CAT protein] (PMID 32120800)
- Plant Extracts inhibits the reaction [[cypermethrin co-treated with Chlorpyrifos] results in decreased activity of CAT protein] (PMID 15991261)
- Polyphenols inhibits the reaction [Chlorpyrifos results in decreased activity of CAT protein] (PMID 32120800)
- [Ziram co-treated with Thiophanate co-treated with Captan co-treated with Chlorpyrifos co-treated with 2-chloro-N-(4-chlorobiphenyl-2-yl)nicotinamide co-treated with thiacloprid] results in increased expression of CD36 mRNA (PMID 32736067)
- Chlorpyrifos promotes the reaction [[Dexamethasone co-treated with 1-Methyl-3-isobutylxanthine co-treated with INS1 protein] results in increased expression of CEBPA mRNA] (PMID 32017950)
- Chlorpyrifos promotes the reaction [[Dexamethasone co-treated with 1-Methyl-3-isobutylxanthine co-treated with INS1 protein] results in increased expression of CEBPA protein] (PMID 32017950)
- CES1C gene mutant form results in decreased susceptibility to Chlorpyrifos (PMID 22209767)
- Chlorpyrifos promotes the reaction [Tretinoin results in increased expression of CFD mRNA] (PMID 28291828)
- Lithium Chloride inhibits the reaction [Chlorpyrifos promotes the reaction [Tretinoin results in increased expression of CFD mRNA]] (PMID 28291828)
- VEGFA protein promotes the reaction [Chlorpyrifos results in increased expression of CLDN5 protein] (PMID 37263558)
- CNR1 protein affects the susceptibility to Chlorpyrifos (PMID 36858108)
- [CNR1 protein affects the susceptibility to Chlorpyrifos] which affects the hydrolysis of anandamide (PMID 36858108)
- [CNR1 protein affects the susceptibility to Chlorpyrifos] which affects the hydrolysis of glyceryl 2-arachidonate (PMID 36858108)
- [Ziram co-treated with Thiophanate co-treated with Captan co-treated with Chlorpyrifos co-treated with 2-chloro-N-(4-chlorobiphenyl-2-yl)nicotinamide co-treated with thiacloprid] results in increased expression of CPT1A mRNA (PMID 32736067)
- Chlorpyrifos inhibits the reaction [Triiodothyronine results in increased expression of CYP19A1 mRNA] (PMID 34571837)
- [Atrazine co-treated with Chlorpyrifos co-treated with Endosulfan] results in increased expression of CYP1A1 mRNA (PMID 22515965)
- Chlorpyrifos inhibits the reaction [Dietary Fats results in decreased expression of CYP1A2 mRNA] (PMID 29097212)
- [Dietary Fats results in increased susceptibility to Chlorpyrifos] which results in decreased expression of CYP1A2 mRNA (PMID 29935250)
- [Atrazine co-treated with Chlorpyrifos co-treated with Endosulfan] results in increased expression of CYP2A5 mRNA (PMID 22515965)
- [Dietary Fats co-treated with 2-chloro-N-(4-chlorobiphenyl-2-yl)nicotinamide co-treated with Captan co-treated with Chlorpyrifos co-treated with thiacloprid co-treated with Thiophanate co-treated with Ziram] results in increased expression of CYP2B10 mRNA (PMID 32745781)
- Dietary Fats promotes the reaction [Chlorpyrifos results in decreased expression of CYP2B10 mRNA] (PMID 29935250)
- [Ziram co-treated with Thiophanate co-treated with Captan co-treated with Chlorpyrifos co-treated with 2-chloro-N-(4-chlorobiphenyl-2-yl)nicotinamide co-treated with thiacloprid] results in increased expression of CYP2B10 mRNA (PMID 32736067)
- [Atrazine co-treated with Chlorpyrifos co-treated with Endosulfan] results in increased expression of CYP2B6 protein (PMID 22515965)
